1,2-dibromo-4-(1,2-dibromoethyl)cyclohexane
Rattus norvegicus, Comparative Toxicogenomics Database, MeSH C517232

Effects on cell and tissue processes:
- 1,2-dibromo-4-(1,2-dibromoethyl)cyclohexane results in increased monocyte proliferation, in Blood (PMID 27932249)
- 1,2-dibromo-4-(1,2-dibromoethyl)cyclohexane results in increased testosterone secretion, in Blood (PMID 27932249)
- 1,2-dibromo-4-(1,2-dibromoethyl)cyclohexane affects thyroid hormone transport, in Blood (PMID 27932249)
- [1,2-dibromo-4-(1,2-dibromoethyl)cyclohexane affects thyroid hormone transport] which results in decreased secretion of Thyroxine, in Blood (PMID 27932249)
- [1,2-dibromo-4-(1,2-dibromoethyl)cyclohexane affects thyroid hormone transport] which results in increased secretion of Triiodothyronine, in Blood (PMID 27932249)
